Rho GTPase and heterotrimeric G-protein pathway interactions regulating neurotransmission and locomotion
UNC-73/Trio RhoGEF-2 Activity Modulates Caenorhabditis elegans Motility Through Changes in Neurotransmitter Signaling Upstream of the GSA-1/Gαs Pathway. Shuang Hu, et al. Genetics. 2011 Sep;189(1):137-151. PMC3176137, F7

Rho GTPase and heterotrimeric G-protein pathway interactions regulating neurotransmission and locomotion. G-protein pathways (blue boxes) interact with Rho GTPase pathways (red boxes) directly (solid arrows) or through indirect or unknown mechanisms (dashed arrows). Rho exists in two separate populations, only one of which interacts with DGK-1 (; ). The Gαo (GOA-1) pathway negatively regulates Gαq (EGL-30) and synaptic vesicle signaling, but is omitted for clarity (; ; ). UNC-73 RhoGEF-2 activity (UNC-73) functions downstream of EGL-30 and likely another factor(s) to modulate locomotion through dense core vesicle (DCV) and/or synaptic vesicle (SV) signaling. Constitutive Gαs (GSA-1) pathway activation can compensate for unc-73 RhoGEF-2 mutant locomotion defects, but the mechanism is not known. See the Discussion and references for details (; ; ; ; ; ; ; ; ; ).

Automatic matches of the figure's words to Caenorhabditis elegans gene names (unchecked): unc-73, rho-1, egl-30, gsa-1, egl-8, gpa-12, rhgf-1, dgk-1
